EC 3.4.22.B5: CPB protease (BRENDA) (part 1 of 3)
Reaction: good cleavage of the Arg-Phe bond. The best substrate ortho-aminobenzoyl-KLR-/-FSKQ-(N-(2,4-dinitrophenyl)-ethylenediamine) is also well hydrolyzed by cathepsin L, however the best inhibitor of the parasite enzyme ortho-aminobenzoyl-KLRFSKQ-(N-(2,4-dinitrophenyl)-ethylenediamine) has low affinity to cathepsin L
Class: Hydrolases > Acting on peptide bonds (peptidases) > Cysteine endopeptidases
Synonyms: C01.074, CPB, cpb-like, CPB1, CPB10, CPB11, CPB12, CPB13, CPB14, CPB15, CPB16, CPB17, CPB18, CPB19, CPB2, CPB2.3, CPB2.8, CPB3, CPB4, CPB5, CPB6, CPB7, CPB8, CPB9, cystein protease CPB2.8, cysteine peptidase, cysteine peptidase B, cysteine protease B, cysteine protease CPB, cysteine proteinase B, cysteine proteinase type I, cysteine-proteinase B, LdcCys1, type I cysteine protease

Alves, L.C.; Melo, R.L.; Cezari, M.H.S.; Sanderson, S.J.; Mottram, J.C.; Coombs, G.H.; Juliano, L.; Juliano, M.A. Analysis of the S2 subsite specificities of the recombinant cysteine proteinases CPB of Leishmania mexicana, and cruzain of Trypanosoma cruzi, using fluorescent substrates containing non-natural basic amino acids (2001), Mol. Biochem. Parasitol., 117, 137-143.
Organisms: Leishmania mexicana
Substrates and products: benzoyl-(3-pyridylalanine)-R-4-methylcoumarin-7-amide + H2O -> benzoyl-(3-pyridylalanine)-R + 7-amino-4-methylcoumarin; benzoyl-(4-aminomethyl-N-isopropyl-phenylalanine)-R-4-methylcoumarin-7-amide + H2O -> benzoyl-(4-aminomethyl-N-isopropyl-phenylalanine) + 7-amino-4-methylcoumarin; benzoyl-(4-aminomethyl-phenylalanine)-R-4-methylcoumarin-7-amide + H2O -> benzoyl-(4-aminomethyl-phenylalanine)-R + 7-amino-4-methylcoumarin; benzoyl-(4-guanidine-phenylalanine)-R-4-methylcoumarin-7-amide + H2O -> benzoyl-(4-guanidine-phenylalanine)-R + 7-amino-4-methylcoumarin; benzoyl-FR-4-methylcoumarin-7-amide + H2O -> benzoyl-FR + 7-amino-4-methylcoumarin; benzoyl-HR-4-methylcoumarin-7-amide + H2O -> benzoyl-HR + 7-amino-4-methylcoumarin; benzoyl-RR-4-methylcoumarin-7-amide + H2O -> benzoyl-RR + 7-amino-4-methylcoumarin; no hydrolysis of benzoyl-(4-piperidinylalanine)-R-4-methylcoumarin-7-amide and benzoyl-(4-aminocyclohexylalanine)-R-4-methylcoumarin-7-amide
Inhibitors (-): benzoyl-(4-aminomethyl-cyclohexyl-alanine)-R-4-methylcoumarin-7-amide
KM: 0.0014 mM for benzoyl-FR-4-methylcoumarin-7-amide (pH 6.3, 37°C); 0.0038 mM for benzoyl-(4-aminomethyl-phenylalanine)-R-4-methylcoumarin-7-amide (pH 6.3, 37°C); 0.0114 mM for benzoyl-(3-pyridylalanine)-R-4-methylcoumarin-7-amide (pH 6.3, 37°C); 0.012 mM for benzoyl-RR-4-methylcoumarin-7-amide (pH 6.3, 37°C); 0.021 mM for benzoyl-(4-aminomethyl-N-isopropyl-phenylalanine)-R-4-methylcoumarin-7-amide (pH 6.3, 37°C); 0.035 mM for benzoyl-(4-guanidine-phenylalanine)-R-4-methylcoumarin-7-amide (pH 6.3, 37°C); 0.051 mM for benzoyl-HR-4-methylcoumarin-7-amide (pH 6.3, 37°C)
kcat: 0.18 s-1 for benzoyl-(4-aminomethyl-phenylalanine)-R-4-methylcoumarin-7-amide (pH 6.3, 37°C); 0.2 s-1 for benzoyl-RR-4-methylcoumarin-7-amide (pH 6.3, 37°C); 0.3 s-1 for benzoyl-HR-4-methylcoumarin-7-amide (pH 6.3, 37°C); 1.1 s-1 for benzoyl-(4-guanidine-phenylalanine)-R-4-methylcoumarin-7-amide (pH 6.3, 37°C); 1.4 s-1 for benzoyl-(4-aminomethyl-N-isopropyl-phenylalanine)-R-4-methylcoumarin-7-amide (pH 6.3, 37°C); 1.45 s-1 for benzoyl-(3-pyridylalanine)-R-4-methylcoumarin-7-amide (pH 6.3, 37°C); 3.9 s-1 for benzoyl-FR-4-methylcoumarin-7-amide (pH 6.3, 37°C)

Alves, L.C.; Judice, W.A.S.; St.Hilaire, P.M.; Meldal, M.; Sanderson, S.J.; Mottram, J.C.; Coombs, G.H.; Juliano, L.; Juliano, M.A. Substrate specificity of recombinant cysteine proteinase, CPB, of Leishmania mexicana (2001), Mol. Biochem. Parasitol., 116, 1-9.
Organisms: Leishmania mexicana
Substrates and products: recombinant enzyme fails to release kinin from human kininogen, no hydrolysis of o-aminobenzoyl-KLIFSKQ-(N-(2,4-dinitrophenyl)-ethylenediamine) and o-aminobenzoyl-KLPFSKQ-(N-(2,4-dinitrophenyl)-ethylenediamine); o-aminobenzoyl-ALRFSKQ-(N-(2,4-dinitrophenyl)-ethylenediamine) + H2O -> o-aminobenzoyl-ALR + FSKQ-(N-(2,4-dinitrophenyl)-ethylenediamine); o-aminobenzoyl-HLRFSKQ-(N-(2,4-dinitrophenyl)-ethylenediamine) + H2O -> o-aminobenzoyl-HLR + FSKQ-(N-(2,4-dinitrophenyl)-ethylenediamine); o-aminobenzoyl-KARFSKQ-(N-(2,4-dinitrophenyl)-ethylenediamine) + H2O -> o-aminobenzoyl-KAR + FSKQ-(N-(2,4-dinitrophenyl)-ethylenediamine); o-aminobenzoyl-KFRFSKQ-(N-(2,4-dinitrophenyl)-ethylenediamine) + H2O -> o-aminobenzoyl-KFR + FSKQ-(N-(2,4-dinitrophenyl)-ethylenediamine); o-aminobenzoyl-KLC(SBzl)FSKQ-(N-(2,4-dinitrophenyl)-ethylenediamine) + H2O -> o-aminobenzoyl-KLC(SBzl) + FSKQ-(N-(2,4-dinitrophenyl)-ethylenediamine); o-aminobenzoyl-KLCFSKQ-(N-(2,4-dinitrophenyl)-ethylenediamine) + H2O -> o-aminobenzoyl-KLC + FSKQ-(N-(2,4-dinitrophenyl)-ethylenediamine); o-aminobenzoyl-KLDFSKQ-(N-(2,4-dinitrophenyl)-ethylenediamine) + H2O -> o-aminobenzoyl-KLD + FSKQ-(N-(2,4-dinitrophenyl)-ethylenediamine); o-aminobenzoyl-KLEFSKQ-(N-(2,4-dinitrophenyl)-ethylenediamine) + H2O -> o-aminobenzoyl-KLE + FSKQ-(N-(2,4-dinitrophenyl)-ethylenediamine); o-aminobenzoyl-KLHFSKQ-(N-(2,4-dinitrophenyl)-ethylenediamine) + H2O -> o-aminobenzoyl-KLH + FSKQ-(N-(2,4-dinitrophenyl)-ethylenediamine); o-aminobenzoyl-KLKFSKQ-(N-(2,4-dinitrophenyl)-ethylenediamine) + H2O -> o-aminobenzoyl-KLK + FSKQ-(N-(2,4-dinitrophenyl)-ethylenediamine); o-aminobenzoyl-KLRASKQ-(N-(2,4-dinitrophenyl)-ethylenediamine) + H2O -> o-aminobenzoyl-KLR + ASKQ-(N-(2,4-dinitrophenyl)-ethylenediamine); o-aminobenzoyl-KLRFAKQ-(N-(2,4-dinitrophenyl)-ethylenediamine) + H2O -> o-aminobenzoyl-KLR + FAKQ-(N-(2,4-dinitrophenyl)-ethylenediamine); o-aminobenzoyl-KLRFFKQ-(N-(2,4-dinitrophenyl)-ethylenediamine) + H2O -> o-aminobenzoyl-KLR + FFKQ-(N-(2,4-dinitrophenyl)-ethylenediamine); o-aminobenzoyl-KLRFPKQ-(N-(2,4-dinitrophenyl)-ethylenediamine) + H2O -> o-aminobenzoyl-KLR + FPKQ-(N-(2,4-dinitrophenyl)-ethylenediamine); o-aminobenzoyl-KLRFRKQ-(N-(2,4-dinitrophenyl)-ethylenediamine) + H2O -> o-aminobenzoyl-KLR + FRKQ-(N-(2,4-dinitrophenyl)-ethylenediamine); o-aminobenzoyl-KLRFSAQ-(N-(2,4-dinitrophenyl)-ethylenediamine) + H2O -> o-aminobenzoyl-KLR + FSAQ-(N-(2,4-dinitrophenyl)-ethylenediamine); o-aminobenzoyl-KLRFSKQ-(N-(2,4-dinitrophenyl)-ethylenediamine) + H2O -> o-aminobenzoyl-KLR + FSKQ-(N-(2,4-dinitrophenyl)-ethylenediamine); o-aminobenzoyl-KLRFSPQ-(N-(2,4-dinitrophenyl)-ethylenediamine) + H2O -> o-aminobenzoyl-KLR + FSPQ-(N-(2,4-dinitrophenyl)-ethylenediamine); o-aminobenzoyl-KLRFSRQ-(N-(2,4-dinitrophenyl)-ethylenediamine) + H2O -> o-aminobenzoyl-KLR + FSRQ-(N-(2,4-dinitrophenyl)-ethylenediamine); o-aminobenzoyl-KLRLSKQ-(N-(2,4-dinitrophenyl)-ethylenediamine) + H2O -> o-aminobenzoyl-KLR + LSKQ-(N-(2,4-dinitrophenyl)-ethylenediamine); o-aminobenzoyl-KLRRSKQ-(N-(2,4-dinitrophenyl)-ethylenediamine) + H2O -> o-aminobenzoyl-KLR + RSKQ-(N-(2,4-dinitrophenyl)-ethylenediamine); o-aminobenzoyl-KLT(OBzl)FSKQ-(N-(2,4-dinitrophenyl)-ethylenediamine) + H2O -> o-aminobenzoyl-KLT(OBzl) + FSKQ-(N-(2,4-dinitrophenyl)-ethylenediamine); o-aminobenzoyl-KLTC(SBzl)FSKQ-(N-(2,4-dinitrophenyl)-ethylenediamine) + H2O -> o-aminobenzoyl-KLTC(SBzl) + FSKQ-(N-(2,4-dinitrophenyl)-ethylenediamine); o-aminobenzoyl-KLTCFSKQ-(N-(2,4-dinitrophenyl)-ethylenediamine) + H2O -> o-aminobenzoyl-KLTC + FSKQ-(N-(2,4-dinitrophenyl)-ethylenediamine); o-aminobenzoyl-KLTDFSKQ-(N-(2,4-dinitrophenyl)-ethylenediamine) + H2O -> o-aminobenzoyl-KLTD + FSKQ-(N-(2,4-dinitrophenyl)-ethylenediamine); o-aminobenzoyl-KLTEFSKQ-(N-(2,4-dinitrophenyl)-ethylenediamine) + H2O -> o-aminobenzoyl-KLTE + FSKQ-(N-(2,4-dinitrophenyl)-ethylenediamine); o-aminobenzoyl-KLTHFSKQ-(N-(2,4-dinitrophenyl)-ethylenediamine) + H2O -> o-aminobenzoyl-KLTH + FSKQ-(N-(2,4-dinitrophenyl)-ethylenediamine)
Substrates and products: o-aminobenzoyl-KLTKFSKQ-(N-(2,4-dinitrophenyl)-ethylenediamine) + H2O -> o-aminobenzoyl-KLTK + FSKQ-(N-(2,4-dinitrophenyl)-ethylenediamine); o-aminobenzoyl-KLTRFSKQ-(N-(2,4-dinitrophenyl)-ethylenediamine) + H2O -> o-aminobenzoyl-KLTR + FSKQ-(N-(2,4-dinitrophenyl)-ethylenediamine); o-aminobenzoyl-KLTT(OBzl)FSKQ-(N-(2,4-dinitrophenyl)-ethylenediamine) + H2O -> o-aminobenzoyl-KLTT(OBzl) + FSKQ-(N-(2,4-dinitrophenyl)-ethylenediamine); o-aminobenzoyl-KPRFSKQ-(N-(2,4-dinitrophenyl)-ethylenediamine) + H2O -> o-aminobenzoyl-KPLR + FSKQ-(N-(2,4-dinitrophenyl)-ethylenediamine); o-aminobenzoyl-KRRFSKQ-(N-(2,4-dinitrophenyl)-ethylenediamine) + H2O -> o-aminobenzoyl-KRR + FSKQ-(N-(2,4-dinitrophenyl)-ethylenediamine); o-aminobenzoyl-LLRFSKQ-(N-(2,4-dinitrophenyl)-ethylenediamine) + H2O -> o-aminobenzoyl-LLR + FSKQ-(N-(2,4-dinitrophenyl)-ethylenediamine); o-aminobenzoyl-RLRFSKQ-(N-(2,4-dinitrophenyl)-ethylenediamine) + H2O -> o-aminobenzoyl-RLR + FSKQ-(N-(2,4-dinitrophenyl)-ethylenediamine)
Inhibitors (-): benzoyl-(4-aminomethyl-cyclohexyl-alanine)-R-4-methylcoumarin-7-amide; KLSKYLSK-NH2; LKLLRKM-NH2; o-aminobenzoyl-KLAFSKQ-(N-(2,4-dinitrophenyl)-ethylenediamine); o-aminobenzoyl-KLFFSKQ-(N-(2,4-dinitrophenyl)-ethylenediamine); o-aminobenzoyl-KLGFSKQ-(N-(2,4-dinitrophenyl)-ethylenediamine); o-aminobenzoyl-KLIFSKQ-(N-(2,4-dinitrophenyl)-ethylenediamine); o-aminobenzoyl-KLLFSKQ-(N-(2,4-dinitrophenyl)-ethylenediamine); o-aminobenzoyl-KLMFSKQ-(N-(2,4-dinitrophenyl)-ethylenediamine); o-aminobenzoyl-KLMFSKQ-[N-(2,4-dinitrophenyl)-ethylenediamine]; o-aminobenzoyl-KLNFSKQ-(N-(2,4-dinitrophenyl)-ethylenediamine); o-aminobenzoyl-KLPFSKQ-(N-(2,4-dinitrophenyl)-ethylenediamine); o-aminobenzoyl-KLQFSKQ-(N-(2,4-dinitrophenyl)-ethylenediamine); o-aminobenzoyl-KLRFSFQ-[N-(2,4-dinitrophenyl)-ethylenediamine]; o-aminobenzoyl-KLRFSKQ-(N-(2,4-dinitrophenyl)-ethylenediamine); o-aminobenzoyl-KLRPSKQ-(N-(2,4-dinitrophenyl)-ethylenediamine); o-aminobenzoyl-KLS(OBzl)FSKQ-(N-(2,4-dinitrophenyl)-ethylenediamine); o-aminobenzoyl-KLSFSKQ-(N-(2,4-dinitrophenyl)-ethylenediamine); o-aminobenzoyl-KLTFSKQ-(N-(2,4-dinitrophenyl)-ethylenediamine); o-aminobenzoyl-KLVFSKQ-(N-(2,4-dinitrophenyl)-ethylenediamine); o-aminobenzoyl-KLWFSKQ-(N-(2,4-dinitrophenyl)-ethylenediamine); o-aminobenzoyl-KLYFSKQ-(N-(2,4-dinitrophenyl)-ethylenediamine); o-aminobenzoyl-LKLLRKMQ-[N-(2,4-dinitrophenyl)-ethylenediamine]; o-aminobenzoyl-MISLMKRPQ-[N-(2,4-dinitrophenyl)]-ethylenediamine; o-aminobenzoyl-RIIRIKRQ-[N-(2,4-dinitrophenyl)-ethylenediamine]; o-aminobenzoyl-YRFFRNRFQ-[N-(2,4-dinitrophenyl)-ethylenediamine]
Ki: 0.000008 mM for o-aminobenzoyl-MISLMKRPQ-[N-(2,4-dinitrophenyl)-ethylenediamine] (pH 5.5, 37°C); 0.000009 mM for o-aminobenzoyl-KLIFSKQ-[N-(2,4-dinitrophenyl)-ethylenediamine] (pH 5.5, 37°C); 0.00001 mM for o-aminobenzoyl-KLS(OBzl)FSKQ-[N-(2,4-dinitrophenyl)-ethylenediamine] (pH 5.5, 37°C); 0.000012 mM for o-aminobenzoyl-LKLLRKMQ-[N-(2,4-dinitrophenyl)-ethylenediamine] (pH 5.5, 37°C); 0.000015 mM for o-aminobenzoyl-KLGFSKQ-[N-(2,4-dinitrophenyl)-ethylenediamine] (pH 5.5, 37°C); 0.000016 mM for o-aminobenzoyl-KLTFSKQ-[N-(2,4-dinitrophenyl)-ethylenediamine] (pH 5.5, 37°C); 0.000018 mM for o-aminobenzoyl-KLGFSKQ-[N-(2,4-dinitrophenyl)-ethylenediamine] (pH 5.5, 37°C); 0.000018 mM for o-aminobenzoyl-KLFFSKQ-[N-(2,4-dinitrophenyl)-ethylenediamine] (pH 5.5, 37°C); 0.000022 mM for o-aminobenzoyl-KLMFSKQ-[N-(2,4-dinitrophenyl)-ethylenediamine] (pH 5.5, 37°C); 0.000024 mM for o-aminobenzoyl-KLSFSKQ-[N-(2,4-dinitrophenyl)-ethylenediamine] (pH 5.5, 37°C); 0.000026 mM for o-aminobenzoyl-KLYFSKQ-[N-(2,4-dinitrophenyl)-ethylenediamine] (pH 5.5, 37°C); 0.000027 mM for o-aminobenzoyl-KLAFSKQ-[N-(2,4-dinitrophenyl)-ethylenediamine] (pH 5.5, 37°C); 0.000028 mM for o-aminobenzoyl-KLWFSKQ-[N-(2,4-dinitrophenyl)-ethylenediamine] (pH 5.5, 37°C); 0.000029 mM for o-aminobenzoyl-KLVFSKQ-[N-(2,4-dinitrophenyl)-ethylenediamine] (pH 5.5, 37°C); 0.000032 mM for o-aminobenzoyl-KLNFSKQ-[N-(2,4-dinitrophenyl)-ethylenediamine] (pH 5.5, 37°C); 0.000039 mM for o-aminobenzoyl-YRFFRNRFQ-[N-(2,4-dinitrophenyl)-ethylenediamine] (pH 5.5, 37°C); 0.00004 mM for o-aminobenzoyl-KLRFSFQ-[N-(2,4-dinitrophenyl)-ethylenediamine] (pH 5.5, 37°C); 0.000042 mM for o-aminobenzoyl-RIIRIKRQ-[N-(2,4-dinitrophenyl)-ethylenediamine] (pH 5.5, 37°C); 0.000043 mM for LKLLRKM-NH2 (pH 5.5, 37°C); 0.000043 mM for o-aminobenzoyl-KLQFSKQ-[N-(2,4-dinitrophenyl)-ethylenediamine] (pH 5.5, 37°C); 0.000078 mM for KLSKYLSK-NH2 (pH 5.5, 37°C); 0.0004 mM for o-aminobenzoyl-KLPFSKQ-[N-(2,4-dinitrophenyl)-ethylenediamine] (pH 5.5, 37°C); 0.00049 mM for o-aminobenzoyl-KLRPSKQ-[N-(2,4-dinitrophenyl)-ethylenediamine] (pH 5.5, 37°C); 0.0076 mM for benzoyl-(4-aminomethyl-cyclohexyl-alanine)-R-4-methylcoumarin-7-amide (pH 6.3, 37°C)
KM: 0.00004 mM for o-aminobenzoyl-KLRFSKQ-(N-(2,4-dinitrophenyl)-ethylenediamine) (pH 5.5, 37°C); 0.00006 mM for o-aminobenzoyl-KLRFRKQ-(N-(2,4-dinitrophenyl)-ethylenediamine) (pH 5.5, 37°C); 0.00007 mM for o-aminobenzoyl-KLRFSRQ-(N-(2,4-dinitrophenyl)-ethylenediamine) (pH 5.5, 37°C); 0.00009 mM for o-aminobenzoyl-KLRFFKQ-(N-(2,4-dinitrophenyl)-ethylenediamine) (pH 5.5, 37°C); 0.00011 mM for o-aminobenzoyl-KLRFAKQ-(N-(2,4-dinitrophenyl)-ethylenediamine) (pH 5.5, 37°C); 0.00011 mM for o-aminobenzoyl-KLRFSAQ-(N-(2,4-dinitrophenyl)-ethylenediamine) (pH 5.5, 37°C); 0.00012 mM for o-aminobenzoyl-LLRFSKQ-(N-(2,4-dinitrophenyl)-ethylenediamine) (pH 5.5, 37°C); 0.00013 mM for o-aminobenzoyl-ALRFSKQ-(N-(2,4-dinitrophenyl)-ethylenediamine) (pH 5.5, 37°C); 0.00016 mM for o-aminobenzoyl-KLRASKQ-(N-(2,4-dinitrophenyl)-ethylenediamine) (pH 5.5, 37°C); 0.00016 mM for o-aminobenzoyl-KLRFPKQ-(N-(2,4-dinitrophenyl)-ethylenediamine) (pH 5.5, 37°C); 0.00016 mM for o-aminobenzoyl-KLRLSKQ-(N-(2,4-dinitrophenyl)-ethylenediamine) (pH 5.5, 37°C); 0.00019 mM for o-aminobenzoyl-RLRFSKQ-(N-(2,4-dinitrophenyl)-ethylenediamine) (pH 5.5, 37°C); 0.00025 mM for o-aminobenzoyl-HLRFSKQ-(N-(2,4-dinitrophenyl)-ethylenediamine) (pH 5.5, 37°C); 0.00029 mM for o-aminobenzoyl-KFRFSKQ-(N-(2,4-dinitrophenyl)-ethylenediamine) (pH 5.5, 37°C); 0.00043 mM for o-aminobenzoyl-KLRRSKQ-(N-(2,4-dinitrophenyl)-ethylenediamine) (pH 5.5, 37°C); 0.00044 mM for o-aminobenzoyl-KRRFSKQ-(N-(2,4-dinitrophenyl)-ethylenediamine) (pH 5.5, 37°C); 0.0007 mM for o-aminobenzoyl-KARFSKQ-(N-(2,4-dinitrophenyl)-ethylenediamine) (pH 5.5, 37°C); 0.001 mM for o-aminobenzoyl-KLRFSPQ-(N-(2,4-dinitrophenyl)-ethylenediamine) (pH 5.5, 37°C); 0.00113 mM for o-aminobenzoyl-KPRFSKQ-(N-(2,4-dinitrophenyl)-ethylenediamine) (pH 5.5, 37°C); 0.03 mM for o-aminobenzoyl-KLTHFSKQ-(N-(2,4-dinitrophenyl)-ethylenediamine) (pH 5.5, 37°C); 0.04 mM for o-aminobenzoyl-KLTRFSKQ-(N-(2,4-dinitrophenyl)-ethylenediamine) (pH 5.5, 37°C); 0.043 mM for o-aminobenzoyl-KLTKFSKQ-(N-(2,4-dinitrophenyl)-ethylenediamine) (pH 5.5, 37°C); 0.05 mM for o-aminobenzoyl-KLTT(OBzl)FSKQ-(N-(2,4-dinitrophenyl)-ethylenediamine) (pH 5.5, 37°C); 0.1 mM for o-aminobenzoyl-KLTC(SBzl)FSKQ-(N-(2,4-dinitrophenyl)-ethylenediamine) (pH 5.5, 37°C); 0.11 mM for o-aminobenzoyl-KLTEFSKQ-(N-(2,4-dinitrophenyl)-ethylenediamine) (pH 5.5, 37°C); 0.31 mM for o-aminobenzoyl-KLTDFSKQ-(N-(2,4-dinitrophenyl)-ethylenediamine) (pH 5.5, 37°C)
kcat: 0.27 s-1 for o-aminobenzoyl-KLTDFSKQ-(N-(2,4-dinitrophenyl)-ethylenediamine) (pH 5.5, 37°C); 0.53 s-1 for o-aminobenzoyl-KPRFSKQ-(N-(2,4-dinitrophenyl)-ethylenediamine) (pH 5.5, 37°C); 0.583 s-1 for o-aminobenzoyl-KLTT(OBzl)FSKQ-(N-(2,4-dinitrophenyl)-ethylenediamine) (pH 5.5, 37°C); 0.74 s-1 for o-aminobenzoyl-LLRFSKQ-(N-(2,4-dinitrophenyl)-ethylenediamine) (pH 5.5, 37°C); 0.85 s-1 for o-aminobenzoyl-KLTEFSKQ-(N-(2,4-dinitrophenyl)-ethylenediamine) (pH 5.5, 37°C); 0.95 s-1 for o-aminobenzoyl-KLRFRKQ-(N-(2,4-dinitrophenyl)-ethylenediamine) (pH 5.5, 37°C); 0.98 s-1 for o-aminobenzoyl-KLRFAKQ-(N-(2,4-dinitrophenyl)-ethylenediamine) (pH 5.5, 37°C); 1.1 s-1 for o-aminobenzoyl-KLTHFSKQ-(N-(2,4-dinitrophenyl)-ethylenediamine) (pH 5.5, 37°C); 1.1 s-1 for o-aminobenzoyl-KLRFSPQ-(N-(2,4-dinitrophenyl)-ethylenediamine) (pH 5.5, 37°C); 1.35 s-1 for o-aminobenzoyl-KLTKFSKQ-(N-(2,4-dinitrophenyl)-ethylenediamine) (pH 5.5, 37°C); 1.4 s-1 for o-aminobenzoyl-KLRFSAQ-(N-(2,4-dinitrophenyl)-ethylenediamine) (pH 5.5, 37°C); 1.45 s-1 for o-aminobenzoyl-KRRFSKQ-(N-(2,4-dinitrophenyl)-ethylenediamine) (pH 5.5, 37°C); 1.48 s-1 for o-aminobenzoyl-KLTCFSKQ-(N-(2,4-dinitrophenyl)-ethylenediamine) (pH 5.5, 37°C); 1.58 s-1 for o-aminobenzoyl-HLRFSKQ-(N-(2,4-dinitrophenyl)-ethylenediamine) (pH 5.5, 37°C); 1.7 s-1 for o-aminobenzoyl-KLRFSRQ-(N-(2,4-dinitrophenyl)-ethylenediamine) (pH 5.5, 37°C); 1.9 s-1 for o-aminobenzoyl-KLRFPKQ-(N-(2,4-dinitrophenyl)-ethylenediamine) (pH 5.5, 37°C); 1.98 s-1 for o-aminobenzoyl-RLRFSKQ-(N-(2,4-dinitrophenyl)-ethylenediamine) (pH 5.5, 37°C); 2.05 s-1 for o-aminobenzoyl-KLTC(SBzl)FSKQ-(N-(2,4-dinitrophenyl)-ethylenediamine) (pH 5.5, 37°C); 2.18 s-1 for o-aminobenzoyl-ALRFSKQ-(N-(2,4-dinitrophenyl)-ethylenediamine) (pH 5.5, 37°C); 2.2 s-1 for o-aminobenzoyl-KARFSKQ-(N-(2,4-dinitrophenyl)-ethylenediamine) (pH 5.5, 37°C); 2.3 s-1 for o-aminobenzoyl-KLRLSKQ-(N-(2,4-dinitrophenyl)-ethylenediamine) (pH 5.5, 37°C); 2.35 s-1 for o-aminobenzoyl-KLRRSKQ-(N-(2,4-dinitrophenyl)-ethylenediamine) (pH 5.5, 37°C); 2.4 s-1 for o-aminobenzoyl-KLRASKQ-(N-(2,4-dinitrophenyl)-ethylenediamine) (pH 5.5, 37°C); 2.5 s-1 for o-aminobenzoyl-KLRFFKQ-(N-(2,4-dinitrophenyl)-ethylenediamine) (pH 5.5, 37°C); 2.6 s-1 for o-aminobenzoyl-KLTRFSKQ-(N-(2,4-dinitrophenyl)-ethylenediamine) (pH 5.5, 37°C); 4.5 s-1 for o-aminobenzoyl-KFRFSKQ-(N-(2,4-dinitrophenyl)-ethylenediamine) (pH 5.5, 37°C)

Alves, L.C.; St.Hilaire, P.M.; Meldal, M.; Sanderson, S.J.; Mottram, J.C.; Coombs, G.H.; Juliano, L.; Juliano, M.A. Identification of peptides inhibitory to recombinant cysteine proteinase, CPB, of Leishmania mexicana (2001), Mol. Biochem. Parasitol., 114, 81-88.
Organisms: Leishmania mexicana
Substrates and products: NPHAQFGITKFFDK-NH2 + H2O -> NPHAQFGIT + KFFDK-NH2; o-aminobenzoyl-ANHFLCTQ-(N-(2,4-dinitrophenyl)-ethylenediamine) + H2O -> o-aminobenzoyl-ANHFL + CTQ-(N-(2,4-dinitrophenyl)-ethylenediamine); o-aminobenzoyl-KLFNPKFQ-(N-(2,4-dinitrophenyl)-ethylenediamine) + H2O -> o-aminobenzoyl-KLF + NPKFQ-(N-(2,4-dinitrophenyl)-ethylenediamine); o-aminobenzoyl-KLSKYLSKQ-(N-(2,4-dinitrophenyl)-ethylenediamine) + H2O -> o-aminobenzoyl-KLS + KYLSKQ-(N-(2,4-dinitrophenyl)-ethylenediamine) (slow hydrolysis at D-/-K and L-/-S); RYLNGAAYFAAAKR-NH2 + H2O -> ? (hydrolysis at RYLNGAAYF-/-A-/-AAKR-NH2); YFAAAKRHAAQHYR-NH2 + H2O -> YFA + AAKRHAAQHYR-NH2
Inhibitors (-): EAEFAARYLNGAAYF-NH2; FAARYLNGA; FAARYLNGA-NH2; FAARYLNGAQ-[N-(2,4-dinitrophenyl)]-ethylenediamine; ITKFFDLSEAEFAA-NH2; KLSKYLSK-NH2; LKLLRKM-NH2; NPHAQFGITKFFDL-NH2; o-aminobenzoyl-FAARYLNGA-NH2; o-aminobenzoyl-FAARYLNGAQ-[N-(2,4-dinitrophenyl)]-ethylenediamine; o-aminobenzoyl-KLSKYLSKQ-(N-(2,4-dinitrophenyl)-ethylenediamine); o-aminobenzoyl-KLSKYLSKQ-[N-(2,4-dinitrophenyl)-ethylenediamine]; o-aminobenzoyl-LKLLRKMQ-(N-[2,4-dinitrophenyl]-ethylenediamine); o-aminobenzoyl-RIIRIKRQ-(N-[2,4-dinitrophenyl]-ethylenediamine); o-aminobenzoyl-YRFFRNRFQ-(N-[2,4-dinitrophenyl]-ethylenediamine); RYLNGAAYFAAAKR-NH2; SEAEFAARYLNGAA-NH2; YFAAAKRHAAQHYR-NH2
Ki: 0.000007 mM for o-aminobenzoyl-KLSKYLSKQ-[N-(2,4-dinitrophenyl)-ethylenediamine] (pH 5.5, 37°C); 0.00003 mM for o-aminobenzoyl-FAARYLNGAQ-[N-(2,4-dinitrophenyl)-ethylenediamine] (pH 5.5, 37°C); 0.00006 mM for o-aminobenzoyl-FAARYLNGA-NH2 (pH 5.5, 37°C); 0.0001 mM for RYLNGAAYFAAAKR-NH2 (pH 5.5, 37°C); 0.0002 mM for NPHAQFGITKFFDL-NH2 (pH 5.5, 37°C); 0.00045 mM for FAARYLNGAQ-[N-(2,4-dinitrophenyl)-ethylenediamine] (pH 5.5, 37°C); 0.00055 mM for YFAAAKRHAAQHYR-NH2 (pH 5.5, 37°C); 0.00081 mM for EAEFAARYLNGAAYF-NH2 (pH 5.5, 37°C); 0.0012 mM for SEAEFAARYLNGAA-NH2 (pH 5.5, 37°C); 0.0017 mM for ITKFFDLSEAEFAA-NH2 (pH 5.5, 37°C); 0.004 mM for FAARYLNGA (pH 5.5, 37°C); 0.0041 mM for FAARYLNGA-NH2 (pH 5.5, 37°C)
KM: 0.00017 mM for o-aminobenzoyl-KLFNPKFQ-(N-(2,4-dinitrophenyl)-ethylenediamine) (pH 5.5, 37°C); 0.00044 mM for o-aminobenzoyl-ANHFLCTQ-(N-(2,4-dinitrophenyl)-ethylenediamine) (pH 5.5, 37°C)
kcat: 0.7 s-1 for o-aminobenzoyl-KLFNPKFQ-(N-(2,4-dinitrophenyl)-ethylenediamine) (pH 5.5, 37°C)

Souza, A.E.; Waugh, S.; Coombs, G.H.; Mottram, J.C. Characterization of a multi-copy gene for a major stage-specific cysteine proteinase of Leishmania mexicana (1992), FEBS Lett., 311, 124-127.
Organisms: Leishmania mexicana
Protein: LMCPB (P36400)

Mottram, J.C.; Frame, M.J.; Brooks, D.R.; Tetley, L.; Hutchison, J.E.; Souza, A.E.; Coombs, G.H. The multiple cpb cysteine proteinase genes of Leishmania mexicana encode isoenzymes that differ in their stage regulation and substrate preferences (1997), J. Biol. Chem., 272, 14285-14293.
Organisms: Leishmania mexicana
Protein: LMCPB (P36400)
Natural substrates and products: individual isoenzymes have distinct roles in the parasites interaction with its host
Substrates and products: N-benzoyl-Phe-Val-Arg-7-amido-4-methylcoumarin + H2O -> N-benzoyl-Phe-Val-Arg + 7-amino-4-methylcoumarin (isoenzyme CPB1, CPB2.8 and CPB18 show almost proficient hydrolyzing activity); N-succinyl-Leu-Tyr-7-amido-4-methylcoumarin + H2O -> N-succinyl-Leu-Tyr + 7-amino-4-methylcoumarin (isoenzyme CPB18 has significant higher activity than isoenzymes CPB1 or CPB2.8)
Localisation: megasome (isoenzyme CPB2.8 and CPB1)
pI: 4.34 (isoenzyme CPB1); 4.37 (isoenzyme CPB19); 4.83 (isoenzyme CPB2.8); 5.4 (isoenzyme CPB18)

Coombs, G.H. Proteinases of Leishmania mexicana and other flagellate protozoa (1982), Parasitology, 84, 149-155.
Organisms: Leishmania mexicana
Natural substrates and products: the very high soluble proteinase activity of Leishmania mexicana amastigoes may be a primary factor in the survival and growth of this mammalian stage in its potentially degradative intracellular habitat
Localisation: particle-bound (promastigote enzyme); soluble (main amastigote enzymes)
Source tissue: amastigote (activity in amastigotes is some 20 times greater than that in the promastigote form); promastigote (activity in amastigotes is some 20 times greater than that in the promastigote form)

Sanderson, S.J.; Pollock, K.G.J.; Hilley, J.D.; et al. Expression and characterization of a recombinant cysteine proteinase of Leishmania mexicana (2000), Biochem. J., 347, 383-388.
Organisms: Leishmania mexicana
Substrates and products: N-benzoyl-Pro-Phe-Arg-p-nitroanilide + H2O -> N-benzoyl-Pro-Phe-Arg + p-nitroaniline
Inhibitors (-): antipain; E-64; leupeptin (effective inhibitor of the recombinant mature CPB2.8DELTACTE)
KM: 0.083 mM for N-benzoyl-Pro-Phe-Arg-p-nitroanilide (pH 6.0, 37°C)
kcat: 17.8 s-1 for N-benzoyl-Pro-Phe-Arg-p-nitroanilide (pH 6.0, 37°C)
Specific activity: 8.16 µmol/min/mg
Localisation: inclusion body (recombinant enzyme from Escherichia coli); inclusion body (recombinant enzyme expressed in Escherichia coli)
Post-translational modification: proteolytic modification (overexpression of CPB2.8 as an inactive pro-form lacking the characteristic C-terminal extension, CPB2.8DELTACTE in Escherichia coli. Pro-region processing is initiated during protein refolding and proceeds through several intermediate stages. Maximum enzyme activity after removal of the entire pro-region. The activated enzyme has a MW of 26000 Da, the inactive pro-form of the enzyme has a MW of 38000 Da as determined by SDS-PAGE)
Subunits: x * 26000, activated enzyme, SDS-PAGE; the inactive pro-form of the enzyme has a MW of 38000 Da as determined by SDS-PAGE
Molecular weight: 26000 Da (x * 26000, activated enzyme, SDS-PAGE)
Cloning: overexpression of CPB2.8 as an inactive pro-form lacking the characteristic C-terminal extension, CPB2.8DELTACTE in Escherichia coli. Pro-region processing is initiated during protein refolding and proceeds through several intermediate stages. Maximum enzyme activity after removal of the entire pro-region. This is facilitated by acidification

Judice, W.A.; Puzer, L.; Cotrin, S.S.; Carmona, A.K.; Coombs, G.H.; Juliano, L.; Juliano, M.A. Carboxydipeptidase activities of recombinant cysteine peptidases. Cruzain of Trypanosoma cruzi and CPB of Leishmania mexicana (2004), Eur. J. Biochem., 271, 1046-1053.
Organisms: Leishmania mexicana
Substrates and products: Abz-ARFK-OH + H2O -> ?; Abz-FRAK-NH2 + H2O -> ?; Abz-FRAK-OH + H2O -> ?; Abz-FRFK-OH + H2O -> ?; Abz-FRKP-OH + H2O -> ?; Abz-FRKW-OH + H2O -> ?; Abz-RRFK-OH + H2O -> ?
KM: 0.001 mM for Abz-RRFK-OH; 0.001 mM for Abz-FRAK-NH2; 0.0016 mM for Abz-FRKW-OH; 0.0036 mM for Abz-FRFK-OH; 0.0036 mM for Abz-FRAK-OH; 0.0051 mM for Abz-FRKP-OH; 0.0174 mM for Abz-ARFK-OH
kcat: 0.005 s-1 for Abz-RRFK-OH; 0.02 s-1 for Abz-ARFK-OH; 1 s-1 for Abz-FRKW-OH; 1.1 s-1 for Abz-FRFK-OH; 1.4 s-1 for Abz-FRAK-OH; 1.5 s-1 for Abz-FRKP-OH; 5.4 s-1 for Abz-FRAK-NH2
pH range: 4-10
pH stability: stable at basic pH
Names used: CPB2.8

Juliano, M.A.; Brooks, D.R.; Selzer, P.M.; Pandolfo, H.L.; Judice, W.A.; Juliano, L.; Meldal, M.; Sanderson, S.J.; Mottram, J.C.; Coombs, G.H. Differences in substrate specificities between cysteine protease CPB isoforms of Leishmania mexicana are mediated by a few amino acid changes (2004), Eur. J. Biochem., 271, 3704-3714.
Organisms: Leishmania mexicana, Leishmania mexicana MNYC/BZ/M379
Substrates and products: Abz-ARF(2,4-dinitrophenyl)-epsilon-NH2-Lys + H2O -> ? [Leishmania mexicana, Leishmania mexicana MNYC/BZ/M379]; Abz-FR(2,4-dinitrophenyl)-epsilon-NH2-Lys + H2O -> ? [Leishmania mexicana, Leishmania mexicana MNYC/BZ/M379]; Abz-FRA(2,4-dinitrophenyl)-epsilon-NH2-Lys + H2O -> ? [Leishmania mexicana, Leishmania mexicana MNYC/BZ/M379]; Abz-FRA(2,4-dinitrophenyl)-epsilon-NH2-Lys-amide + H2O -> ? [Leishmania mexicana]; Abz-FRF(2,4-dinitrophenyl)-epsilon-NH2-Lys + H2O -> ? [Leishmania mexicana]; Abz-peptidyl-Q-N-(2,4-dinitrophenyl)-ethylenediamine + H2O -> ? [Leishmania mexicana]; Abz-RRF(2,4-dinitrophenyl)-epsilon-NH2-Lys + H2O -> ? [Leishmania mexicana]; Gelatin + H2O -> ? [Leishmania mexicana, Leishmania mexicana MNYC/BZ/M379]; hydrolysis of peptides derived from Abz-KLRFSKQ-EDDnp, containing modifications at positions P1, P2 and P3, P1 to P3 [Leishmania mexicana, Leishmania mexicana MNYC/BZ/M379]
KM: 0.7 mM for Abz-FR(2,4-dinitrophenyl)-epsilon-NH2-Lys (rCPB3) [Leishmania mexicana]; 0.85 mM for Abz-FRA(2,4-dinitrophenyl)-epsilon-NH2-Lys-amide (rH84Y) [Leishmania mexicana]; 1.2 mM for Abz-FRA(2,4-dinitrophenyl)-epsilon-NH2-Lys-amide (rCPB3) [Leishmania mexicana]; 1.9 mM for Abz-FR(2,4-dinitrophenyl)-epsilon-NH2-Lys (rH84Y) [Leishmania mexicana]; 2.2 mM for Abz-FRA(2,4-dinitrophenyl)-epsilon-NH2-Lys (rH84Y) [Leishmania mexicana]; 2.9 mM for Abz-FRA(2,4-dinitrophenyl)-epsilon-NH2-Lys (rCPB3) [Leishmania mexicana]; 3.3 mM for Abz-FRF(2,4-dinitrophenyl)-epsilon-NH2-Lys (rCPB3) [Leishmania mexicana]; 3.9 mM for Abz-FRF(2,4-dinitrophenyl)-epsilon-NH2-Lys (rH84Y) [Leishmania mexicana]; 4.7 mM for Abz-ARF(2,4-dinitrophenyl)-epsilon-NH2-Lys (rH84Y) [Leishmania mexicana]
kcat: 0.004 s-1 for Abz-ARF(2,4-dinitrophenyl)-epsilon-NH2-Lys (rH84Y) [Leishmania mexicana]; 0.14 s-1 for Abz-FR(2,4-dinitrophenyl)-epsilon-NH2-Lys (rCPB3) [Leishmania mexicana]; 0.23 s-1 for Abz-FRF(2,4-dinitrophenyl)-epsilon-NH2-Lys (rCPB3) [Leishmania mexicana]; 0.24 s-1 for Abz-FR(2,4-dinitrophenyl)-epsilon-NH2-Lys (rH84Y) [Leishmania mexicana]; 0.35 s-1 for Abz-FRA(2,4-dinitrophenyl)-epsilon-NH2-Lys (rCPB3) [Leishmania mexicana]; 0.46 s-1 for Abz-FRA(2,4-dinitrophenyl)-epsilon-NH2-Lys (rH84Y) [Leishmania mexicana]; 0.51 s-1 for Abz-FRF(2,4-dinitrophenyl)-epsilon-NH2-Lys (rH84Y) [Leishmania mexicana]; 0.9 s-1 for Abz-FRA(2,4-dinitrophenyl)-epsilon-NH2-Lys-amide (rCPB3) [Leishmania mexicana]; 1.14 s-1 for Abz-FRA(2,4-dinitrophenyl)-epsilon-NH2-Lys-amide (rH84Y) [Leishmania mexicana]
Source tissue: promastigote [Leishmania mexicana]
Variants: H84Y (specificity of S3 to S3' subsites is influenced greatly by the modifications at amino acids 60, 61, 64 and 84) [Leishmania mexicana]
Cloning: in Escherichia coli [Leishmania mexicana]
Application: medicine (large preference for Pro in the P2' position for the hydrolytic activity of CPB3, which may be relevant to a role in the activation mechanism of th Leishmania mexicana) [Leishmania mexicana]
Names used: CPB18 [Leishmania mexicana]; CPB2.8 [Leishmania mexicana]; CPB3 [Leishmania mexicana]

Mottram, J.C.; Coombs, G.H. Leishmania CPA, CPB and CPC cysteine proteases (2004), Handbook of Proteolytic Enzymes (Barrett, A. J. , Rawlings, N. D. , Woessner, J. F. , eds. )Academic Press, 2, 1166-1169.
Organisms: Leishmania mexicana
Substrates and products: all CPB isoenzymes hydrolyze substrates containing a Pro-Phe-Arg moiety well but the enzymes differ in their activities towards Leu-Val-Tyr, Phe-Val-Arg or Leu-Tyr containing substrates as well
Localisation: megasome
Source tissue: amastigote (isolated from infected mice, expression of CPB3-CPB18); promastigote (from sandfly, expression of CPB1-CPB2)
Cloning: expression in Escherichia coli
Purification: gel filtration and anion exchange chromatography
Application: medicine (Leishmanial cysteine protease is implicated in modulation of the host immune system to favor parasite survival and proliferation, the enzyme has vaccine potential and is involved in effecting a cell death process in the parasite)
Names used: CPB1; CPB10; CPB11; CPB12; CPB13; CPB14; CPB15; CPB16; CPB17; CPB18; CPB19; CPB2; CPB3; CPB4; CPB5; CPB6; CPB7; CPB8; CPB9; type I cysteine protease

Cameron, P.; McGachy, A.; Anderson, M.; Paul, A.; Coombs, G.H.; Mottram, J.C.; Alexander, J.; Plevin, R. Inhibition of lipopolysaccharide-induced macrophage IL-12 production by Leishmania mexicana amastigotes: the role of cysteine peptidases and the NF-kappaB signaling pathway (2004), J. Immunol., 173, 3297-3304.
Organisms: Leishmania mexicana, Leishmania mexicana MYNC/BZ/62/M379
Substrates and products: GST-IkappaBalpha + H2O -> ? (degradation by CPB2.8) [Leishmania mexicana, Leishmania mexicana MYNC/BZ/62/M379]
Inhibitors (-): cathepsin L inhibitor IV [Leishmania mexicana]; E64 [Leishmania mexicana]; K11002 [Leishmania mexicana]
Source tissue: amastigote [Leishmania mexicana]
Storage: -20°C [Leishmania mexicana]
Cloning: expression in Escherichia coli [Leishmania mexicana]
Application: medicine (amastigote-specific cysteine peptidases of Leishmania mexicana are central to the ability of the parasite to modulate signaling vie NF-kapaB and consequently inhibit IL-12 production by mouse bone marrow-derived macrophages) [Leishmania mexicana]
Names used: CPB [Leishmania mexicana]; CPB2.8 [Leishmania mexicana]; cysteine peptidase B [Leishmania mexicana]

Judice, W.A.; Mottram, J.C.; Coombs, G.H.; Juliano, M.A.; Juliano, L. Specific negative charges in cysteine protease isoforms of Leishmania mexicana are highly influential on the substrate binding and hydrolysis (2005), Mol. Biochem. Parasitol., 144, 36-43.
Organisms: Leishmania mexicana
Substrates and products: Abz-ALRFSKQ-N-(2,4-dinitrophenyl)-ethylenediamine + H2O -> ?; Abz-KLGFSKQ-N-(2,4-dinitrophenyl)-ethylenediamine + H2O -> ?; Abz-KLRFSKQ-N-(2,4-dinitrophenyl)-ethylenediamine + H2O -> ?; Z-FR-7-amido-4-methylcoumarin + H2O -> ?
Activators (+): NaCl (activation of rCPB2.8 and rCPB3 in acidic pH)
Inhibitors (-): NaCl (inhibition of rCPB2.8 and rCPB3 at pH higher than 5)
Variants: H84Y (mutation on the outer loop residue (His84 to Tyr))
pH range: 3-11
Temperature range: 5-50 °C
Application: medicine (CPB isoenzymes with a few negative charge modifications provide the parasite with an array of hydrolytic activity and enzymatic adaptation to pH, salinity, and temperature that may be needed for its interaction with the mammalian host)
Names used: CPB2.8; CPB3